Organism: Homo sapiens
Source: CORUM
Cell line: HEK293T cells
Purification: fluorescent resonance energy transfer; pull down; western blot
Reference: PMID 24149440

Subunits (2):
- TOMM40 (translocase of outer mitochondrial membrane 40): Mitochondrial import receptor subunit TOM40 homolog
- PRKN (parkin RBR E3 ubiquitin protein ligase): E3 ubiquitin-protein ligase parkin

Complex: PRKN-TOMM40 subcomplex, mitochondrial
Blockade of mitochondrial protein import triggers the recruitment of PARK2/PRKN, by PINK1, to the TOM machinery. PRKN interacts with the TOMM machinery in a PINK1-dependent manner and was required to promote the degradation of whole organelles by autophagy. Downregulation of TOMM40 triggers PARK2-dependent mitophagy.
Synonyms: PARK2-TOM40 complex
Functions: mitophagy; mitochondrial outer membrane
Disease: Loss-of-function mutations in PARK2/PARKIN and PINK1 cause early-onset autosomal recessive Parkinson disease (PD). PD-causing PARK2 mutations weakened or disrupted the molecular interaction between PARK2 and specific TOMM subunits: the surface receptor, TOMM70A, and the channel protein, TOMM40. TOMM40 influences the age at onset of Alzheimer disease and changes in protein import efficiency have been reported in neurodegenerative conditions in humans and animal models.
